Reaction: S-adenosyl-L-homocysteine (MNXM1102167) + acacetin (MNXM114600) + H(+) (MNXM1) = S-adenosyl-L-methionine (MNXM1363767) + apigenin (MNXM879)
Mass and charge balanced.
Compounds:
- S-adenosyl-L-homocysteine (MNXM1102167; chebi:57856), C14H20N6O5S, charge 0, SMILES NC1=NC=NC2=C1N=CN2[C@@H]1O[C@H](CSCC[C@H]([NH3+])C(=O)[O-])[C@@H](O)[C@H]1O
- acacetin (MNXM114600; chebi:57284), C16H11O5, charge -1, SMILES COC1=CC=C(C2=CC(=O)C3=C(C=C([O-])C=C3O)O2)C=C1
- H(+) (MNXM1; mnx:PROTON), H, charge 1, SMILES [H+]
- S-adenosyl-L-methionine (MNXM1363767; chebi:59789), C15H23N6O5S, charge 1, SMILES C[S+](CC[C@H]([NH3+])C(=O)[O-])C[C@H]1O[C@@H](N2C=NC3=C2N=CN=C3N)[C@H](O)[C@@H]1O
- apigenin (MNXM879; chebi:58470), C15H9O5, charge -1, SMILES O=C1C=C(C2=CC=C(O)C=C2)OC2=C1C(O)=CC([O-])=C2

The same reaction in each source database:
- KEGG: S-Adenosyl-L-methionine + Apigenin <=> S-Adenosyl-L-homocysteine + Acacetin
- MetaCyc: S-adenosyl-L-methionine + apigenin => H+ + S-adenosyl-L-homocysteine + acacetin
- Rhea: apigenin + S-adenosyl-L-methionine = acacetin + S-adenosyl-L-homocysteine + H(+)
- ModelSEED: S-Adenosyl-L-methionine + Apigenin = S-Adenosyl-homocysteine + H+ + Acacetin

Names: S-adenosyl-L-methionine:5,7,4'-trihydroxyflavone 4'-O-methyltransferase; S-Adenosyl-L-methionine:5,7,4'-trihydroxyflavone 4'-O-methyltransferase; 4'-O-methyltransferase; Apigenin 4'-O-methyltransferase; Flavonoid O-methyltransferase; R03571; S-Adenosyl-L-methionine:5,7,4'-trihydroxyflavone; apigenin 4'-O-methyltransferase
EC numbers: 2.1.1.75 (apigenin 4'-O-methyltransferase)
Source identifiers: KEGG R03571, MetaCyc APIGENIN-4-O-METHYLTRANSFERASE-RXN, Rhea 20429, ModelSEED rxn02548
MetaNetX MNXR197354
